Relations of Homo sapiens DPYD in Comparative Toxicogenomics Database, through Pathway Commons
Gene-to-gene relations here were derived automatically, often by joining two papers through a shared chemical. They need not mean that one gene acts on the other.

DPYD controls consumption of 5-fluorouracil [PMID 8053919, 9470816, 11148247, 15591715, 15858133, 15930747 and 15 more].
DPYD has its expression controlled by FOS; JUN; NOG [PMID 27188386]; TGFB1 [PMID 30165855].
DPYD is affected by 1-chloro-2,4-dinitrobenzene [PMID 17374397]; 17beta-estradiol [PMID 30165855]; 4,4'-sulfonyldiphenol [PMID 31601247]; 4-(ethoxymethylene)-2-phenyloxazol-5-one [PMID 17374397, 21404309]; 5-aza-2'-deoxycytidine [PMID 17612628]; 5-azacytidine [PMID 15501990]; 5-fluorouracil [PMID 7503095, 15109396, 15737843, 15865071, 16557585, 16568373 and 4 more]; 5-formyltetrahydrofolic acid [PMID 7503095]; Arsenic Trioxide [PMID 22521957]; CGP 52608 [PMID 28238834]; Docetaxel [PMID 16557585]; Gimeracil [PMID 12044515, 12739060, 15949589, 15993511, 17699726, 19093184]; Heliotrine [PMID 26100227]; O-methyleugenol [PMID 32234424]; Resveratrol [PMID 23557933]; Selenium [PMID 19244175]; Senkirkine [PMID 26100227]; Temsirolimus [PMID 19764996]; aflatoxin B1 [PMID 15890375, 19770486, 20106945, 21632981, 21641981, 33354967]; aldehyde [PMID 25014914]; aristolochic acid A [PMID 33212167]; azathioprine [PMID 22623647]; benzo[a]pyrene [PMID 20064835, 20106945, 21569818, 21632981, 21871943, 32234424]; bisphenol A [PMID 31601247, 33376534]; butanal [PMID 26079696].
DPYD is affected by camptothecin [PMID 16568373]; capecitabine [PMID 17611699]; cisplatin [PMID 15737843, 16568373, 21858171, 22023808, 27392435]; cobalt dichloride [PMID 19320972]; cyclosporin A [PMID 20106945, 23830897]; dorsomorphin [PMID 27188386]; doxifluridine [PMID 18630517]; ethyl methanesulfonate [PMID 23649840]; formaldehyde [PMID 23649840]; fulvestrant [PMID 31601247]; ionomycin [PMID 15705907]; irinotecan [PMID 15956246]; ivermectin [PMID 32959892]; methyl methanesulfonate [PMID 23649840]; nickel atom [PMID 23195993]; nickel sulfate [PMID 17374397]; obeticholic acid [PMID 27939613]; paclitaxel [PMID 16568373, 18630517]; paracetamol [PMID 26690555, 29067470, 29246445, 33387578]; perfluorononanoic acid [PMID 32588087]; phenylmercury acetate [PMID 26272509, 27188386]; phorbol 13-acetate 12-myristate [PMID 15705907]; piroxicam [PMID 21858171]; potassium chromate [PMID 22714537]; propanal [PMID 26079696].
DPYD is affected by pyrrolizidine alkaloid [PMID 26100227]; quercetin [PMID 21632981]; senecionine [PMID 26100227]; sirolimus [PMID 19764996]; sodium dichromate [PMID 17685462, 25993096]; succimer [PMID 26378955]; sulforaphane [PMID 26833863]; temozolomide [PMID 31758290]; trichostatin A [PMID 24935251, 26272509, 27188386]; tris(2-butoxyethyl) phosphate [PMID 29024780]; valproic acid [PMID 23179753, 24383497, 24935251, 25979313, 26272509, 27188386 and 2 more]; wogonin [PMID 20570612].
DPYD is in a complex with FOS; JUN; RORA.